# Skp1-Pam E3
Type: complex
Organism: Homo sapiens
Identifier: SIGNOR-C537
Members: MYCBP2, SKP1

Curated causal relations that act on it:
- FBXO45 (F-box/SPRY domain-containing protein 1) up-regulates the activity of Skp1-Pam E3 (complex) by binding.
  Evidence (PMID 24992930; Homo sapiens, HEK-293 cell): Fbxo45 interacts with Par-4 in the cytoplasm and mediates its ubiquitylation and proteasomal degradation. Fbxo45 silencing results in stabilization of Par-4 with increased apoptosis.Fbxo45 forms an atypical ubiquitin ligase complex that contains Skp1 and the Ring-finger protein PAM (protein-associated with myc) also known as MYCBP2 (myc-binding protein 2).
- MYCBP2 (E3 ubiquitin-protein ligase MYCBP2) is a component of Skp1-Pam E3 (complex).
  Evidence (PMID 25460509; Homo sapiens, HEK-293 cell): One of the hallmarks of EMT is loss of E-cadherin and gain of N-cadherin expression, which are regulated by the core EMT-inducing transcription factors (EMT-TFs), such as Zeb1/2, Snai1/2 and Twist1. Here, we find that EMT-TFs can be dynamically degraded by an atypical ubiquitin E3 ligase complex Skp1-Pam-Fbxo45 (SPFFbxo45) through the ubiquitin proteasome system (UPS). The key step is recognition of EMT-TFs by Fbxo45 through its SPRY domain for Zeb2, or F-box domain for the other three EMT-TFs Snai1, Snai2 and Twist1, respectively.
- SKP1 (S-phase kinase-associated protein 1) is a component of Skp1-Pam E3 (complex).
  Evidence (PMID 25460509; Homo sapiens, HEK-293 cell): One of the hallmarks of EMT is loss of E-cadherin and gain of N-cadherin expression, which are regulated by the core EMT-inducing transcription factors (EMT-TFs), such as Zeb1/2, Snai1/2 and Twist1. Here, we find that EMT-TFs can be dynamically degraded by an atypical ubiquitin E3 ligase complex Skp1-Pam-Fbxo45 (SPFFbxo45) through the ubiquitin proteasome system (UPS). The key step is recognition of EMT-TFs by Fbxo45 through its SPRY domain for Zeb2, or F-box domain for the other three EMT-TFs Snai1, Snai2 and Twist1, respectively.